EC 5.1.99.3: allantoin racemase (BRENDA)
Reaction: (S)(+)-allantoin = (R)(-)-allantoin
Class: Isomerases > Racemases and epimerases > Acting on other compounds
Synonyms: Racemase, allantoin, HpxA, allantoin racemase, HpxA enzyme, AllR, BFW91_04965, KPN_01788
KEGG pathways: Microbial metabolism in diverse environments; Purine metabolism

Protein:
- Cyberlindnera jadinii, Comamonas testosteroni, Pseudomonas fluorescens, Pseudomonas putida, Klebsiella pneumoniae subsp. pneumoniae, Klebsiella pneumoniae subsp. pneumoniae MGH78578, Klebsiella pneumoniae subsp. pneumoniae Trevisan MGH78578, Klebsiella pneumoniae subsp. pneumoniae ATCC 700721 [Okumura 1978, Van der Drift 1975, French 2011, Bovigny 2014]
- hpxA (B5B0K3); Klebsiella michiganensis M5al [Pope 2008]
- hpxA (B5B0K3) (gene hpxA is not essential for growth on allantoin); Klebsiella oxytoca, Klebsiella oxytoca M5al [Pope 2008]
- NCTC10038_04566 (E3SAZ9); Pseudomonas fluorescens, Pseudomonas fluorescens DSM 50090 [Cendron 2016]

Reaction and mechanism:
- (S)(+)-Allantoin = (R)(-)-allantoin (mechanism of enzymic racemization differs from that of non-enzymic racemization); Cyberlindnera jadinii [Okumura 1978]

Natural substrates and products:
- (S)-allantoin <=> (R)-allantoin; Klebsiella michiganensis M5al [Pope 2008]

Substrates and products:
- Allantoin can undergo racemization through formation of a bicyclic intermediate (faster) or proton exchange at the chiral center (slower). The velocity of the reaction via a bicyclic intermediate is unaffected by the enzyme, whereas the velocity of the reaction via the chiral center is increased by 7 orders of magnitude; Pseudomonas fluorescens, Pseudomonas fluorescens DSM 50090 [Cendron 2016]
- stepwise reaction mechanism via a planar unprotonated intermediate. A pair of cysteine residues promotes the stereoinversion of a carbon atom of the ligand without the assistance of cofactors, quantum mechanics/molecular mechanics calculations; Klebsiella pneumoniae subsp. pneumoniae, Klebsiella pneumoniae subsp. pneumoniae ATCC 700721 [Bovigny 2014]
- (R)-allantoin <=> (S)-allantoin; Klebsiella pneumoniae subsp. pneumoniae, Klebsiella pneumoniae subsp. pneumoniae Trevisan MGH78578, Klebsiella pneumoniae subsp. pneumoniae MGH78578, Pseudomonas fluorescens, Pseudomonas fluorescens DSM 50090 [French 2011, Cendron 2016]
- (S)(+)-Allantoin -> (R)(-)-Allantoin; Cyberlindnera jadinii, Pseudomonas fluorescens, Pseudomonas putida [Okumura 1978, Van der Drift 1975]
- (S)(+)-Allantoin -> (R)(-)-Allantoin (r); Comamonas testosteroni [Van der Drift 1975]
- (S)-allantoin -> (R)-allantoin; Klebsiella pneumoniae subsp. pneumoniae, Klebsiella pneumoniae subsp. pneumoniae ATCC 700721 [Bovigny 2014]
- (S)-allantoin <=> (R)-allantoin; Klebsiella pneumoniae subsp. pneumoniae, Klebsiella pneumoniae subsp. pneumoniae Trevisan MGH78578, Klebsiella pneumoniae subsp. pneumoniae MGH78578, Pseudomonas fluorescens, Pseudomonas fluorescens DSM 50090 [French 2011, Cendron 2016]

Activators (+):
- dithiothreitol (preincubation for 30 min at 30 C stimulates); Comamonas testosteroni [Van der Drift 1975]

Inhibitors (-):
- 1,10-phenanthroline; Comamonas testosteroni [Van der Drift 1975]
- 5-Aminohydantoin; Comamonas testosteroni [Van der Drift 1975]
- Co2+ (0.8 mM); Comamonas testosteroni [Van der Drift 1975]
- hydantoin; Comamonas testosteroni [Van der Drift 1975]
- Hydantoin of N-carbamoyl-L-methionine; Comamonas testosteroni [Van der Drift 1975]
- iodoacetate; Comamonas testosteroni [Van der Drift 1975]
- Mn2+ (0.8 mM); Comamonas testosteroni [Van der Drift 1975]
- NH2OH; Comamonas testosteroni [Van der Drift 1975]
- Zn2+ (0.8 mM); Comamonas testosteroni [Van der Drift 1975]

KM:
- 0.3 mM for (S)-allantoin (in 10 mM NaCl and 10 mM HEPES, pH 7.5, at 25°C); Klebsiella pneumoniae subsp. pneumoniae [French 2011]
- 0.4 mM for (R)-allantoin (in 10 mM NaCl and 10 mM HEPES, pH 7.5, at 25°C); Klebsiella pneumoniae subsp. pneumoniae [French 2011]
- 1.1 mM for (R)-allantoin (wild-type, pH 7.6, temperature not specified in the publication); Pseudomonas fluorescens [Cendron 2016]
- 2.3 mM for (R)-allantoin (mutant E78D, pH 7.6, temperature not specified in the publication); Pseudomonas fluorescens [Cendron 2016]
- 2.5 mM for (S)-allantoin (wild-type, pH 7.6, temperature not specified in the publication); Pseudomonas fluorescens [Cendron 2016]

kcat:
- 129 s-1 for (S)-allantoin (wild-type, pH 7.6, temperature not specified in the publication); Pseudomonas fluorescens [Cendron 2016]
- 183 s-1 for (S)-allantoin (in 10 mM NaCl and 10 mM HEPES, pH 7.5, at 25°C); Klebsiella pneumoniae subsp. pneumoniae [French 2011]
- 238 s-1 for (R)-allantoin (in 10 mM NaCl and 10 mM HEPES, pH 7.5, at 25°C); Klebsiella pneumoniae subsp. pneumoniae [French 2011]
- 43 s-1 for (R)-allantoin (mutant E78D, pH 7.6, temperature not specified in the publication); Pseudomonas fluorescens [Cendron 2016]
- 57 s-1 for (R)-allantoin (wild-type, pH 7.6, temperature not specified in the publication); Pseudomonas fluorescens [Cendron 2016]

kcat/KM:
- 16 mM-1 s-1 for (S)-allantoin (mutant E78D, pH 7.6, temperature not specified in the publication); Pseudomonas fluorescens [Cendron 2016]
- 19 mM-1 s-1 for (R)-allantoin (mutant E78D, pH 7.6, temperature not specified in the publication); Pseudomonas fluorescens [Cendron 2016]
- 52 mM-1 s-1 for (R)-allantoin (wild-type, pH 7.6, temperature not specified in the publication); Pseudomonas fluorescens [Cendron 2016]
- 52 mM-1 s-1 for (S)-allantoin (wild-type, pH 7.6, temperature not specified in the publication); Pseudomonas fluorescens [Cendron 2016]
- 595 mM-1 s-1 for (R)-allantoin (in 10 mM NaCl and 10 mM HEPES, pH 7.5, at 25°C); Klebsiella pneumoniae subsp. pneumoniae [French 2011]
- 610 mM-1 s-1 for (S)-allantoin (in 10 mM NaCl and 10 mM HEPES, pH 7.5, at 25°C); Klebsiella pneumoniae subsp. pneumoniae [French 2011]

Function:
- physiological function (conversion of allantoin to allantoate is the second of the two ring-opening steps in purine utilization); Klebsiella michiganensis M5al [Pope 2008]
- physiological function (mechanism of racemization involves residue Glu78 acting as a base for the abstraction of the C5 proton of (S)-allantoin and Cys 180 transferring a proton on the opposite side of the allantoin ring. In the stereoinversion of (R)-allantoin, proton abstraction is performed by Cys 180 and reprotonation by Glu 78); Pseudomonas fluorescens [Cendron 2016]

Expression:
- enzyme belong to a 23-gene cluster that encodes the enzymes for utilizing purines as the sole nitrogen source; Klebsiella michiganensis M5al [Pope 2008]

Variants:
- The Pseudomonas protein lacks a cysteine residue (C79 in the Klebsiella pneumoniae AllR sequence) that is essential for the two-base catalytic mechanism of KpAllR. The residue is substituted with glycine; Pseudomonas fluorescens [Cendron 2016]
- gene insertion mutant, gene hpxA is not essential for growth on allantoin; Klebsiella oxytoca [Pope 2008]
- C184S (the mutation leads to total loss of activity); Klebsiella pneumoniae subsp. pneumoniae [French 2011]
- C79S (the mutation leads to total loss of activity); Klebsiella pneumoniae subsp. pneumoniae [French 2011]
- C79S/C184S (the double mutation leads to total loss of activity); Klebsiella pneumoniae subsp. pneumoniae [French 2011]
- E78D (mutant shows diminished catalytic activity affecting kcat and KM for both enantiomers); Pseudomonas fluorescens [Cendron 2016]
- E78Q (loss of catalytic activity); Pseudomonas fluorescens [Cendron 2016]

Subunits:
- x * 25578, calculated; Klebsiella oxytoca [Pope 2008]
- hexamer (trimer of dimers, X-ray crystallography); Klebsiella pneumoniae subsp. pneumoniae [French 2011]

Molecular weight:
- 25578 Da (x * 25578, calculated); Klebsiella oxytoca [Pope 2008]
- 55000 Da (gel filtration); Pseudomonas fluorescens [Cendron 2016]

pH optimum:
- 8-8.2; Comamonas testosteroni [Van der Drift 1975]

Temperature optimum:
- 50 °C; Comamonas testosteroni [Van der Drift 1975]

Temperature range:
- 20-60 °C (20°C: about 35% of maximal activity, 30°C: 67% of maximal activity, 60°C: about 85% of maximal activity); Comamonas testosteroni [Van der Drift 1975]

pH stability:
- 6.5-7 (up to 70°C, 15 min, stable); Comamonas testosteroni [Van der Drift 1975]

Thermal stability:
- 70 °C (15 min, pH 6.5-7, stable up to); Comamonas testosteroni [Van der Drift 1975]

Stability:
- repeated freezing and thawing inactivates; Comamonas testosteroni [Van der Drift 1975]

Storage:
- 4°C, stable for several weeks; Comamonas testosteroni [Van der Drift 1975]

Crystal structure:
- hanging drop vapor diffusion method, using 24-34% (w/v) polyethylene glycol 400 with 0.1 M sodium acetate, pH 3.7-4.1; Klebsiella pneumoniae subsp. pneumoniae [French 2011]
- in cubic and orthorhombic crystal forms, at 2.10 and 2.15 A resolution, respectively; Pseudomonas fluorescens [Cendron 2016]

Cloning:
- expressed in Escherichia coli B834(DE3) cells; Klebsiella pneumoniae subsp. pneumoniae [French 2011]

Purification:
- Ni-NTA resin column chromatography, gel filtration; Klebsiella pneumoniae subsp. pneumoniae [French 2011]

Names used:
- allantoin racemase; Klebsiella michiganensis M5al [Pope 2008]
- AllR; Pseudomonas fluorescens [Cendron 2016]
- BFW91_04965; Pseudomonas fluorescens [Cendron 2016]
- HpxA; Klebsiella oxytoca, Klebsiella pneumoniae subsp. pneumoniae [Pope 2008, French 2011]
- HpxA enzyme; Klebsiella michiganensis M5al [Pope 2008]
- KPN_01788; Klebsiella pneumoniae subsp. pneumoniae [Bovigny 2014]

References:
[Okumura 1978] Okumura, I.; Yamamoto, T. Enzymic racemization of allantoin (1978), J. Biochem., 84, 891-895.
[Van der Drift 1975] Van der Drift, L.; Vogels, G.D.; van der Drift, C. Allantoin racemase: a new enzyme from Pseudomonas species (1975), Biochim. Biophys. Acta, 391, 240-248.
[Pope 2008] Pope, S.D.; Chen, L.L.; Stewart, V. Purine utilization by Klebsiella oxytoca M5al: genes for ring-oxidizing and -opening enzymes (2008), J. Bacteriol., 191, 1006-1017.
[French 2011] French, J.B.; Neau, D.B.; Ealick, S.E. Characterization of the structure and function of Klebsiella pneumoniae allantoin racemase (2011), J. Mol. Biol., 410, 447-460.
[Cendron 2016] Cendron, L.; Ramazzina, I.; Puggioni, V.; Maccacaro, E.; Liuzzi, A.; Secchi, A.; Zanotti, G.; Percudani, R. The structure and function of a microbial allantoin racemase reveal the origin and conservation of a catalytic mechanism (2016), Biochemistry, 55, 6421-6432 .
[Bovigny 2014] Bovigny, C.; Degiacomi, M.T.; Lemmin, T.; Dal Peraro, M.; Stenta, M. Reaction mechanism and catalytic fingerprint of allantoin racemase (2014), J. Phys. Chem. B, 118, 7457-7466 .